A compound

Properties
* Formula: C21H27FO5
* Exact mass: 378.1843
* Mol weight: 378.43

Name of this compound: Descinolone
KEGG compound C15361
Also called: 9-Fluoro-11beta,16alpha,17-trihydroxypregna-1,4-diene-3,20-dione

Cross-references
* PubChem: 17396358
* ChEBI: 79863
* J-GLOBAL: J6.779B
